# cis-Chlorobenzene dihydrodiol + NAD+ <=> Tetrachlorocatechol + NADH + H+
KEGG reaction R09132

## Equation
cis-Chlorobenzene dihydrodiol + NAD+ <=> Tetrachlorocatechol + NADH + H+

## Compounds
* NAD+ (C00003, C21H28N7O14P2)
* NADH (C00004, C21H29N7O14P2)
* H+ (C00080, H)
* cis-Chlorobenzene dihydrodiol (C18238, C6H4Cl4O2)
* Tetrachlorocatechol (C18240, C6H2Cl4O2)

## Substrate-product pairs
* NAD+ / NADH (RC00001)
* cis-Chlorobenzene dihydrodiol / Tetrachlorocatechol (RC00057)

## Pathways
* Chlorocyclohexane and chlorobenzene degradation (map00361)
* Microbial metabolism in diverse environments (map01120)
* Degradation of aromatic compounds (map01220)

## Enzymes
* (EC 1.3.1.-)

## Comment
* cis-chlorobenzene dihydrodiol dehydrogenase
